Pathway figure: HDH-SBH drug pair act on potential targets and mechanisms of action of PI3K/AKT signaling pathway
Paper: Network pharmacology mechanisms and experimental verification of Hedyotis Diffusae Herba-Scutellariae Barbatae Herba drug pair extract in the treatment of nasopharyngeal carcinoma. Tiantian Li, et al. Front Oncol. 2025;15(NA). PMC12213685, F12
Candidate Homo sapiens genes, from OCR of the figure and alias matching: MTOR, EIF4E, TSC1, RHEB, TSC2, GRB2, IRS1, RAC1, SYK, BCR, CD19, CDC37, PTEN, PDK1, RBL2, BAD, MDM2

Caption: HDH-SBH drug pair act on potential targets and mechanisms of action of PI3K/AKT signaling pathway. Red in the figure represents enriched targets
